bisphenol Z
Rattus norvegicus, Comparative Toxicogenomics Database, MeSH C517113

Bisphenol Z results in decreased expression of mRNA:
- Dio2, Thra, Thrb (PMID 28167136)

Bisphenol Z binds to protein:
- Ar (PMID 31836225)

Bisphenol Z results in decreased activity of protein:
- Hsd11b2 (PMID 36871355)

Effects on cell and tissue processes:
- bisphenol Z promotes the reaction [Triiodothyronine results in increased positive regulation of cell population proliferation], in Pituitary Gland, Cell Line (PMID 30099086)
- bisphenol Z results in increased positive regulation of cell population proliferation, in Pituitary Gland, Cell Line (PMID 30099086)
- bisphenol Z results in decreased testosterone dehydrogenase [NAD(P)] activity, in Placenta, Microsomes (PMID 39313105)
